HBP modulates cancer metabolism through the O-GlcNAcylation
The Nutrient-Sensing Hexosamine Biosynthetic Pathway as the Hub of Cancer Metabolic Rewiring. Ferdinando Chiaradonna, et al. Cells. 2018 Jun;7(6):53. PMC6025041, F3

HBP modulates cancer metabolism through the O-GlcNAcylation of metabolic enzymes, signaling proteins and mitochondrial proteins. (A) In the image, the main metabolic pathways exploited by cancer cells for anabolism and bioenergetics are represented. The O-GlcNAcylated proteins (mainly the metabolic enzymes) are indicated in the grey boxes if the effect of the glycosylation has been demonstrated. The circle on the box, representing the O-GlcNAcylation, is red when the protein function is activated by glycosylation and green when it is inhibited. (B) The reciprocal regulation of AMPK and PKA and the HBP is schematically represented as discussed in the main text. 6-PG, 6-phosphogluconate; 3-PG, 3-phosphoglycerate; PEP, phosphoenolpyruvate; THF, tetrahydrofolate; DHF, dihydrofolate; FA, fatty acids; Fatty Ac-CoA, Fatty Acyl-Coenzyme A; GSH, glutathione; Trx, thioredoxin; NT, nucleotides.

Possible Homo sapiens genes, matched automatically to the figure's text: G6PD, GAPDH, PKM, OPA1, FASN
